MNXR146653: UDP-N-acetylglucosamine 1-carboxyvinyltransferase

Reaction: UDP-N-acetyl-alpha-D-glucosamine (MNXM1104529) + phosphoenolpyruvate (MNXM73) = UDP-N-acetyl-3-O-(1-carboxyvinyl)-alpha-D-glucosamine (MNXM731472) + phosphate (MNXM9)
Mass and charge balanced.
EC numbers: 2.5.1.7 (UDP-N-acetylglucosamine 1-carboxyvinyltransferase)

The same reaction in each source database:
- BiGG UAGCVT (UDP-N-acetylglucosamine 1-carboxyvinyltransferase): Phosphate + UDP-N-acetyl-3-O-(1-carboxyvinyl)-D-glucosamine = Phosphoenolpyruvate + UDP-N-acetyl-D-glucosamine
- BiGG UAGCVT_1 (UDP-N-acetylglucosamine 1-carboxyvinyltransferase): H+ + Phosphate + UDP-N-acetyl-3-O-(1-carboxyvinyl)-D-glucosamine = Phosphoenolpyruvate + UDP-N-acetyl-D-glucosamine
- KEGG R00660 (phosphoenolpyruvate:UDP-N-acetyl-D-glucosamine 1-carboxyvinyl-transferase): Phosphoenolpyruvate + UDP-N-acetyl-alpha-D-glucosamine <=> UDP-N-acetyl-3-(1-carboxyvinyl)-D-glucosamine + Orthophosphate
- MetaCyc UDPNACETYLGLUCOSAMENOLPYRTRANS-RXN: UDP-N-acetyl-alpha-D-glucosamine + phosphoenolpyruvate => UDP-N-acetyl-alpha-D-glucosamine-enolpyruvate + phosphate
- Rhea 18681: phosphoenolpyruvate + UDP-N-acetyl-alpha-D-glucosamine = UDP-N-acetyl-3-O-(1-carboxyvinyl)-alpha-D-glucosamine + phosphate
- SABIO-RK 1042: Phosphoenolpyruvate + UDP-N-acetyl-D-glucosamine = Phosphate + UDP-N-acetyl-3-(1-carboxyvinyl)-D-glucosamine
- ModelSEED rxn00461 (Phosphoenolpyruvate:UDP-N-acetyl-D-glucosamine 1-carboxyvinyl-transferase; 1-carboxyvinyl-transferase; MurA transferase; Phosphoenolpyruvate:UDP-N-acetyl-D-glucosamine; R00660; UDP-N-acetylglucosamine 1-carboxyvinyl-transferase; UDP-N-acetylglucosamine 1-carboxyvinyltransferase; UDP-N-acetylglucosamine enoylpyruvyltransferase; UDP-N-acetylglucosamine1-carboxyvinyltransferase; enoylpyruvate transferase; phosphoenolpyruvate-UDP-acetylglucosamine-3-enolpyruvyltransferase; phosphoenolpyruvate:UDP-2-acetamido-2-deoxy-D-glucose 2-enoyl-1-carboxyethyltransferase; phosphoenolpyruvate:UDP-N-acetyl-D-glucosamine 1-carboxyvinyltransferase; phosphoenolpyruvate:uridine diphosphate N-acetylglucosamine enolpyruvyltransferase; phosphoenolpyruvate:uridine-5'-diphospho-N-acetyl-2-amino-2-deoxyglucose 3-enolpyruvyltransferase; phosphopyruvate-uridine diphosphoacetylglucosamine pyruvatetransferase; pyruvate-UDP-acetylglucosamine transferase; pyruvate-uridine diphospho-N-acetyl-glucosamine transferase; pyruvate-uridine diphospho-N-acetylglucosamine transferase; pyruvic-uridine diphospho-N-acetylglucosaminyltransferase): UDP-N-acetylglucosamine + Phosphoenolpyruvate = Phosphate + UDP-N-acetylglucosamine enolpyruvate
- VMH UAGCVT_r: UDP-N-acetyl-alpha-D-glucosamine(2-) + Phosphoenolpyruvate => hydrogenphosphate + UDP-N-acetyl-3-O-(1-carboxyvinyl)-D-glucosamine
